Reaction: 18:1-16:1-MGDG = 1-18:1-2-16:2-monogalactosyldiacylglycerol
Not balanced or not checked.

The same reaction in each source database:
- ModelSEED: 1-(9Z-octadecenoyl)-2-(7Z-hexadecenoyl)-3-O-beta-D-galactosyl-sn-glycerol, = 2 H+ + 1-(9Z-octadecenoyl)-2-(7Z,10Z-hexadecadienoyl)-3-O-beta-D-galactosyl-sn-glycerol

Names: RXN-8302.c; RXN-8302.d
EC numbers: 1.14.99.-
Source identifiers: ModelSEED rxn24777, ModelSEED rxn24778
MetaNetX MNXR177165
